RPL4 (Homo sapiens): relations recorded in Comparative Toxicogenomics Database
This database curates links between chemicals and genes. Its gene-to-gene pairs are inferred by rule, often only because both genes are linked to the same chemical, so the cited papers may not show a direct effect.

RPL4 has its expression controlled by FGF2 [PMID 37664457].
RPL4 has its state changed by AQP7 [PMID 11972053, 32406909]; AQP9 [PMID 11972053, 19341753, 32406909]; AS3MT [PMID 28537708, 32406909]; CTSL [PMID 23968587, 32406909]; GSTO1 [PMID 16930657, 32406909]; OGA; PNP [PMID 12928150, 19248796, 32406909]; SLCO1B1 [PMID 16479312, 32406909].
RPL4 is affected by (-)-epigallocatechin 3-gallate [PMID 31195006]; 17beta-hydroxy-17-methylestra-4,9,11-trien-3-one [PMID 17220478]; 2,2',4,4'-Tetrabromodiphenyl ether [PMID 31675489]; 2,4,6-tribromophenol [PMID 31675489]; 2,4-dibromophenyl 2,4,6-tribromophenyl ether [PMID 31675489]; 3,3',5,5'-tetrabromobisphenol A [PMID 31675489]; 4,4'-sulfonyldiphenol [PMID 31601247, 34186270]; 5-aza-2'-deoxycytidine [PMID 17630775]; Bisphenol B [PMID 34186270]; CGP 52608 [PMID 28238834]; DDT [PMID 25014179]; FR900359 [PMID 37730182]; Lactic Acid [PMID 30851411]; arsenite(3-) [PMID 32406909]; artenimol; azoxystrobin [PMID 33512557]; bisphenol A [PMID 18214933, 21786754, 30903817, 31675489, 34186270, 37567409]; bisphenol F [PMID 34186270]; caffeine [PMID 31195006, 35688186]; chloropicrin [PMID 26352163]; cyclosporin A [PMID 20106945]; decabromodiphenyl ether [PMID 31675489]; deguelin [PMID 33512557]; dicrotophos [PMID 28302478]; disodium selenite [PMID 18175754].
RPL4 is affected by doxorubicin [PMID 29385562]; enzyme inhibitor [PMID 23301498]; fulvestrant [PMID 31601247]; irinotecan [PMID 18927307]; ivermectin [PMID 32959892]; lead(0) [PMID 28903495]; perfluorooctanoic acid [PMID 26879310]; picoxystrobin [PMID 33512557]; ribonucleotide; rotenone [PMID 33512557]; sodium arsenite [PMID 30528433].
RPL4 is in a complex with G3BP1; NDRG1; RORA.